MNXR176947: RXN-719.c

Reaction: a reduced two electron carrier (MNXM36) + typhasterol (MNXM479117) + O2 (MNXM735438) = castasterone (MNXM736443) + Acceptor (MNXM8975) + H2O (WATER)
Not balanced or not checked.
EC numbers: 1.14.-.-

The same reaction in each source database:
- ModelSEED rxn24256 (RXN-719.c): O2 + Typhasterol + Donor-H2 = H2O + Castasterone + Acceptor
- ModelSEED rxn24257 (RXN-719.v): O2 + Typhasterol + Donor-H2 = H2O + Castasterone + Acceptor
